Glycine biosynthesis in Alkaliphilus metalliredigens (strain QYMF)

Class: Amino-acid biosynthesis

Sub-pathway: glycine from L-serine
Step 1 of 1: Serine hydroxymethyltransferase, gene glyA (Amet_2365), UniProt A6TQQ1, EC 2.1.2.1
  (6R)-5,10-methylene-5,6,7,8-tetrahydrofolate + glycine + H2O = (6S)-5,6,7,8-tetrahydrofolate + L-serine [RHEA:15481]
  Cofactors: pyridoxal 5'-phosphate
  Location: Cytoplasm
  Evidence for the pathway: by sequence model
